Pathway figure: Recent and Upcoming Drug Therapies for Pediatric Heart Failure
Paper: Recent and Upcoming Drug Therapies for Pediatric Heart Failure. Karla L. Loss, et al. Front Pediatr. 2021;9:681224. PMC8632454, F2
Text mining of the figure suggests these Homo sapiens genes: GC, PLN, TNC

Caption: Cardiomyocyte pathway of action of the newer drugs currently used or proposed in heart failure. NP, neprilysin; sGC, soluble guanylate cyclase; cGMP, cyclic guanylate monophosphate; SGLT-2, Sodium glucose co-transporter- 2; P, phosphorylation modification; ROS, reactive oxygen species; PPAR-α, peroxisome proliferator activated receptor alpha; NO, nitric oxide; NFκB, Nuclear factor kappa B transcription factor; cGMP, cyclic guanylate monophosphate; PLN, phospholamban; SERCA, sarcoplasmic/endoplasmic reticulum Ca2+-ATPase; ATP, Adenosine triphosphate; cAMP, cyclic adenosine monophosphate; VEGF, Vascular endothelial growth factor; ET, endothelin receptors; TGF, Transforming growth factor. PKG, protein kinase G; TnI, troponin I; TnC, troponin C; TnT, troponin T; Tm, Tropomyosin.
